Pathway figure: The mechanism of late PC
Paper: The late phase of preconditioning and its natural clinical application—gene therapy. Roberto Bolli, et al. Heart Fail Rev. ;12(0):10.1007/s10741-007-9031-4. PMC3652384, F2
Automatic matches of the figure's words to Homo sapiens gene names (unchecked): JAK1, JAK2, SRC, LCK, STAT3, STAT1

Caption: Schematic representation of the mechanism of late PC. The PC stimulus activates at least two signaling pathways: The PKCε-Src/Lck-NF-κB pathway and the JAK1/JAK2-STAT1/STAT3 pathway. PKCs activates the Src and Lck tyrosine kinases leading to tyrosine phosphorylation of IκBα (the inhibitor of NF-κB); in addition, PKCε directly activates IKKα/IKKβ, leading to inhibition of IκBα. NF-κB translocates to the nucleus where it binds to its cognate sequence on the promoter region of target genes, including iNOS and COX-2. The PC ischemia also activates JAK1 and JAK2, which then tyrosine phosphorylate and activate STAT1 and STAT3. In addition to tyrosine phosphorylation, full activation of STAT1 and STAT3 requires also serine phosphorylation via a PKCε-Raf-1-MEK1/2-p44/42 MAPK signaling pathway. The activated STAT1/STAT3 hetero-dimer translocates to the nucleus where it binds to the promoter of target genes. The combinatorial actions of NF-κB and STAT1/STAT3, and almost certainly other transcription factors, result in transcriptional activation of iNOS, COX-2, HO-1, and ecSOD, leading to the synthesis of the respective proteins. (A multitude of transcription factors are likely to be mobilized during late PC and to lead to the recruitment of cardioprotective genes, acting in concert.) iNOS produces NO which directly protects the myocardium; in addition, NO activates COX-2, leading to the synthesis of cardioprotective prostanoids, mainly PGI2 and PGE2. It follows from this scheme that the activity of newly-synthesized COX-2 protein requires iNOS-dependent NO generation whereas the activity of iNOS does not require COX-2-dependent prostanoid generation; thus, COX-2 is downstream of iNOS in the pathophysiological cascade of late PC. In addition, NO can also induce HO-1. Thus, iNOS-derived NO can protect the myocardium from recurrent ischemia via direct actions, via activation of COX-2-dependent synthesis of cardioprotective prostanoids, and via generation of HO-1 byproducts (CO and biliverdin). Among the products of COX-2, PGE2 and/or PGI2 appear to be the most likely effectors of cytoprotection. A similar upregulation of COX-2 can be elicited pharmacologically by δ-opioid receptor agonists but not by adenosine A1 or A3 receptor agonists
